6-Cyano-7-nitroquinoxaline-2,3-dione
Mus musculus, Comparative Toxicogenomics Database, MeSH D018750

Interactions in context:
- 6-Cyano-7-nitroquinoxaline-2,3-dione inhibits the reaction [Homocysteine results in increased phosphorylation of MAPK1 protein] (PMID 19850060)
- 6-Cyano-7-nitroquinoxaline-2,3-dione inhibits the reaction [Homocysteine results in increased phosphorylation of MAPK3 protein] (PMID 19850060)

Effects on cell and tissue processes:
- 6-Cyano-7-nitroquinoxaline-2,3-dione inhibits the reaction [platycodin D results in decreased behavioral response to pain] (PMID 12357389)
- 6-Cyano-7-nitroquinoxaline-2,3-dione inhibits the reaction [beta-N-methylamino-L-alanine results in decreased cellular metabolic process], in Embryo, Mammalian, Olfactory Bulb, Cells, Cultured (PMID 32435914)
- [Bicuculline co-treated with 6-Cyano-7-nitroquinoxaline-2,3-dione] results in decreased chemical synaptic transmission, in Amygdala, Neurons (PMID 18272879)
- 6-Cyano-7-nitroquinoxaline-2,3-dione affects excitatory postsynaptic potential, in Hippocampus (PMID 9756375)
- 6-Cyano-7-nitroquinoxaline-2,3-dione inhibits the reaction [Enkephalin, Ala(2)-MePhe(4)-Gly(5)- results in increased glutamate secretion], in Hippocampus, Astrocytes, Cells, Cultured (PMID 30319359)
- 6-Cyano-7-nitroquinoxaline-2,3-dione results in increased negative regulation of excitatory postsynaptic potential, in Prefrontal Cortex, Pyramidal Cells (PMID 29706865)
- 6-Cyano-7-nitroquinoxaline-2,3-dione inhibits the reaction [Kainic Acid results in increased negative regulation of neuron projection arborization], in Spinal Cord, Motor Neurons, Cells, Cultured (PMID 29937981)
- 6-Cyano-7-nitroquinoxaline-2,3-dione inhibits the reaction [Kainic Acid results in decreased neurofilament cytoskeleton organization], in Cerebral Cortex, Neurons, Cells, Cultured (PMID 29937981)
- 6-Cyano-7-nitroquinoxaline-2,3-dione inhibits the reaction [[Kainic Acid results in decreased neurofilament cytoskeleton organization] which results in decreased expression of MAP2 protein], in Cerebral Cortex, Neurons, Cells, Cultured (PMID 29937981)
- 6-Cyano-7-nitroquinoxaline-2,3-dione inhibits the reaction [Aspartic Acid results in increased neuronal signal transduction], in Substantia Nigra, Dopaminergic Neurons (PMID 26707656)
- 6-Cyano-7-nitroquinoxaline-2,3-dione inhibits the reaction [D-Aspartic Acid results in increased neuronal signal transduction], in Substantia Nigra, Dopaminergic Neurons (PMID 26707656)
- 6-Cyano-7-nitroquinoxaline-2,3-dione results in decreased neuronal signal transduction, in Cerebellum, Cells, Cultured (PMID 33068620)
- [7-(hydroxyimino)cyclopropan(b)chromen-1a-carbxoylic acid ethyl ester co-treated with 6-Cyano-7-nitroquinoxaline-2,3-dione] inhibits the reaction [D-Aspartic Acid results in increased neuronal signal transduction], in Substantia Nigra, Dopaminergic Neurons (PMID 26707656)
- 6-Cyano-7-nitroquinoxaline-2,3-dione affects regulation of membrane potential, in Trigeminal Caudal Nucleus (PMID 12876465)
- [Excitatory Amino Acid Antagonists co-treated with 6-Cyano-7-nitroquinoxaline-2,3-dione] results in increased skeletal muscle contraction, in Muscle, Skeletal (PMID 26260118)
